Organism: Mus musculus

Ligands in cell-cell communication lists:
- Avp (Vasopressin-neurophysin 2-copeptin): listed by NicheNet v1; predicted
- Clstn1 (Calsyntenin-1): listed by NicheNet v1; predicted
- Egf (Pro-epidermal growth factor): listed by NicheNet v1; predicted
- Igf2 (Insulin-like growth factor 2): listed by ConnectomeDB2025; inferred from the human pair; PMID 2963812
- Psap (Prosaposin): listed by ConnectomeDB2025; inferred from the human pair; PMID 9707421
- Wnt5a (Protein Wnt-5a): listed by NicheNet v1; predicted

Receptor: M6pr
Protein name: Cation-dependent mannose-6-phosphate receptor